Glycine biosynthesis in Limosilactobacillus reuteri (strain DSM 20016) (Lactobacillus reuteri)

Class: Amino-acid biosynthesis

Sub-pathway: glycine from L-serine
Step 1 of 1: Serine hydroxymethyltransferase, gene glyA (Lreu_0455), UniProt A5VIP9, EC 2.1.2.1
  (6R)-5,10-methylene-5,6,7,8-tetrahydrofolate + glycine + H2O = (6S)-5,6,7,8-tetrahydrofolate + L-serine [RHEA:15481]
  Cofactors: pyridoxal 5'-phosphate
  Location: Cytoplasm
  Function: Catalyzes the reversible interconversion of serine and glycine with tetrahydrofolate (THF) serving as the one-carbon carrier. This reaction serves as the major source of one-carbon groups required for the biosynthesis of purines, thymidylate, methionine, and other important biomolecules. Also exhibits THF-independent aldolase activity toward beta-hydroxyamino acids, producing glycine and aldehydes, via a retro-aldol mechanism.
  Evidence for the pathway: by sequence model
